Text mining of the figure suggests these Homo sapiens genes: DHH, TH, BAAT

Caption: 4-Aminobutyric acid (also γ-aminobutyric acid; GABA) is normally metabolized to succinic semialdehyde via GABA-transaminase (GABA-T), and subsequently forms succinic acid via succinic semialdehyde dehydrogenase (SSADH), the defect in SSADH deficiency (SSADHD; box). Multiple metabolites are elevated in tissues of aldh5a1−/− mice, and in physiological fluids derived from patients with SSADHD. These include: γ-hydroxybutyrate (GHB; produced from succinic semialdehyde (SSA) in a reaction catalyzed by aldo-keto reductase 7a2, AKR7a2); D-2-hydroxyglutaric acid (D-2-HG; produced in a reaction catalyzed by nicotinamide-independent D-2-hydroxyglutaric transhydrogenase (TH), which stoichiometrically interconverts SSA and GHB coupled to the interconversion of D-2-HG with α-ketoglutarate (a-KG)), succinic semialdehyde (SSA); and 4,5-dihydroxyhexanoic acid (DHHA; no enzyme reaction has been identified that catalyzes the formation of DHHA, but it may be derived from SSA condensation with an “activated” two carbon species, perhaps within the pathway of oxidative phosphorylation []). In addition to GABA-T, monoamine oxidase (MAO) and β-alanine aminotransferase (βAAT) can also metabolize GABA. Also shown is 4-hydroxy-2-nonenal (4-HNE), which is metabolized to 4-HNE acid in brain in a reaction catalyzed by SSADH. Note the structural similarities of 4-HNE and SSA.
Paper: Therapeutic Relevance of mTOR Inhibition in Murine Succinate Semialdehyde Dehydrogenase Deficiency (SSADHD), a Disorder of GABA Metabolism. KR Vogel, et al. Biochim Biophys Acta. ;1863(1):33-42. PMC5154833, F1
Pathway figure: Therapeutic Relevance of mTOR Inhibition in Murine Succinate Semialdehyde Dehydrogenase Deficiency (SSADHD), a Disorder of GABA Metabolism
